MNXR161784: Phospholipid: diacylglycerol acyltransferase (18:1(9Z)/20:5(5Z,8Z,11Z,14Z,17Z)/22:6(4Z,7Z,10Z,13Z,16Z,19Z))

Reaction: 1,2-Diacyl-sn-glycerol(18:1(9Z)/20:5(5Z,8Z,11Z,14Z,17Z)) + Phosphatidylethanolamine(20:5(5Z,8Z,11Z,14Z,17Z)/22:6(4Z,7Z,10Z,13Z,16Z,19Z)) = 1-20:5(5Z,8Z,11Z,14Z,17Z)-2-lysophosphatidylethanolamine + Triacylglycerol (18:1(9Z)/20:5(5Z,8Z,11Z,14Z,17Z)/22:6(4Z,7Z,10Z,13Z,16Z,19Z))
Not balanced or not checked.
Compounds:
- 1,2-Diacyl-sn-glycerol(18:1(9Z)/20:5(5Z,8Z,11Z,14Z,17Z)) (MNXM1091549; biggM:12dgr1819Z205n3)
- Phosphatidylethanolamine(20:5(5Z,8Z,11Z,14Z,17Z)/22:6(4Z,7Z,10Z,13Z,16Z,19Z)) (MNXM1093908; biggM:pe205n3226n3)
- 1-20:5(5Z,8Z,11Z,14Z,17Z)-2-lysophosphatidylethanolamine (MNXM1091657; biggM:1agpe205)
- Triacylglycerol (18:1(9Z)/20:5(5Z,8Z,11Z,14Z,17Z)/22:6(4Z,7Z,10Z,13Z,16Z,19Z)) (MNXM1094219; biggM:tag1819Z205n3226n3)

The same reaction in each source database:
- BiGG PLDAGAT_OLE_EPA_DHA_PE_14_c (Phospholipid: diacylglycerol acyltransferase (18:1(9Z)/20:5(5Z,8Z,11Z,14Z,17Z)/22:6(4Z,7Z,10Z,13Z,16Z,19Z))): 1-20:5(5Z,8Z,11Z,14Z,17Z)-2-lysophosphatidylethanolamine + Triacylglycerol (18:1(9Z)/20:5(5Z,8Z,11Z,14Z,17Z)/22:6(4Z,7Z,10Z,13Z,16Z,19Z)) = 1,2-Diacyl-sn-glycerol(18:1(9Z)/20:5(5Z,8Z,11Z,14Z,17Z)) + Phosphatidylethanolamine(20:5(5Z,8Z,11Z,14Z,17Z)/22:6(4Z,7Z,10Z,13Z,16Z,19Z))
